Reaction: Reduced acceptor (MNXM1102419) + Steroid 1,3-dione (MNXM1130096) = 3-Oxo-Delta1-steroid (MNXM728768) + Acceptor (MNXM8975) + H2O (WATER)
Not balanced or not checked.
Compounds:
- Reduced acceptor (MNXM1102419; keggC:C00030)
- Steroid 1,3-dione (MNXM1130096; keggC:C22326), C19H28O2, charge 0, SMILES CC12CCCC1C1CCC3CC(=O)CC(=O)C3(C)C1CC2
- 3-Oxo-Delta1-steroid (MNXM728768; keggC:C02941), C19H28O, charge 0, SMILES CC12CCCC1C1CCC3CC(=O)C=CC3(C)C1CC2
- Acceptor (MNXM8975; keggC:C00028)
- H2O (WATER; mnx:WATER), H2O, charge 0, SMILES [H]O[H]

The same reaction in each source database:
- KEGG: 3-Oxo-Delta1-steroid + Acceptor + H2O <=> Steroid 1,3-dione + Reduced acceptor

Names: 3-oxo-Delta1-steroid:acceptor 1-oxidoreductase; 3-oxo-Delta(1)-steroid hydratase/dehydrogenase
EC numbers: 1.17.99.11 (3-oxo-Delta(1)-steroid hydratase/dehydrogenase)
Source identifiers: KEGG R12678
MetaNetX MNXR192766
